# AMD1
Organism: Homo sapiens

Complexes listed under this subunit:
AMD1 x2 [PDB; PDB:1i79, PDB:1i7c, PDB:3dz7, PDB:1jl0, PDB:3dz5, PDB:3dz3, PDB:3epa, PDB:3dz4]